# yfmQ

Organism: Bacillus subtilis 168
Source: DBTBS 4.1

Genes
Genes Synonyms Direction Genome position Function COG ID
yfmQ
+ 811569..812015

 

Operon evidence: Northern blotting
Reference: BSORF

Promoters

No Data

Terminator

Terminator sequence Absolute position Position from stop codon Free energy [kcal/mol] Downstream of
TGAAAGACGGGTGCTGTATGCTGCTCGTCTTTTTTATTGTTTTT
     >>>>>>>>>     <<<<<<<<<<
812030..812053
15..38
-12.4
yfmQ
